Kad 1229
KEGG compound C13326
Also called: Mitiglinide calcium

## Properties
  Formula: (C19H24NO3)2. Ca
  Exact mass: 668.3138
  Mol weight: 668.8755

## Cross-references
  CAS: 145525-41-3
  PubChem: 586070
  ChEBI: 31740
  NIKKAJI: J589.787D
